N-acetylneuraminate degradation in Aliivibrio fischeri (strain MJ11) (Vibrio fischeri)

Class: Amino-sugar metabolism

Sub-pathway: D-fructose 6-phosphate from N-acetylneuraminate
Step 5 of 5: Glucosamine-6-phosphate deaminase, gene nagB (VFMJ11_2478), UniProt B5FBU7, EC 3.5.99.6
  alpha-D-glucosamine 6-phosphate + H2O = beta-D-fructose 6-phosphate + NH4(+) [RHEA:12172]
  Regulation: Allosterically activated by N-acetylglucosamine 6-phosphate (GlcNAc6P).
  Function: Catalyzes the reversible isomerization-deamination of glucosamine 6-phosphate (GlcN6P) to form fructose 6-phosphate (Fru6P) and ammonium ion.
  Evidence for the pathway: by sequence model
